MAOA
Type: protein
Organism: Homo sapiens
Identifier: P21397
Protein name: Amine oxidase [flavin-containing] A

Targets:
MAOA up-regulates the quantity of (R)-adrenaline (small molecule) by chemical modification. PMID 20493079
MAOA up-regulates the quantity of (R)-noradrenaline (small molecule) by chemical modification. PMID 20493079
MAOA up-regulates the quantity of 3,4-dihydroxyphenylacetaldehyde (small molecule) by chemical modification. NBK536726
MAOA down-regulates the quantity of 3-methoxytyramine (small molecule) by chemical modification. NBK536726
MAOA down-regulates the quantity of dopamine (small molecule) by chemical modification. NBK536726
MAOA down-regulates the quantity of serotonin (small molecule) by chemical modification. PMID 31024440